EPO signalling
Organism: Mus musculus
Source: CellChatDB v2

Ligand -> receptor pairs (+ joins subunits):
Epo -> Epor (secreted signaling; KEGG: mmu04060)

Ligand-side genes: Epo (Erythropoietin)
Receptor genes: Epor (Erythropoietin receptor)